GFD1 (SGD:S000004868)
GO-CAM causal activity model. Organism: Saccharomyces cerevisiae S288C.

Annotated activities:
- GFD1 acts in mRNA export from nucleus [genetic interaction: PMID 10523319]
- GFD1 has protein-containing complex binding; input GLE1; input Nuclear pore complex [direct assay: PMID 10610322]
Other statements:
- GFD1 (located in cytoplasm) [direct assay: PMID 10523319]